pathway: Flavone and flavonol biosynthesis

ModelSEED model template for mycobacteria. Each reaction is followed by the functional roles that bring it into a model.

S-Adenosyl-L-methionine + Luteolin <=> S-Adenosyl-homocysteine + H+ + Chrysoeriol (rxn02561; conditional)
UDP-glucose + Luteolin <=> UDP + Luteolin 7-O-glucoside (rxn02562; conditional)
UDP-L-rhamnose + Luteolin 7-O-glucoside <=> UDP + 2 H+ + Scolymoside (rxn04644; conditional)
UDPglucuronate + Luteolin <=> UDP + Luteolin 7-O-glucuronide (rxn02563; conditional)
UDPglucuronate + Luteolin 7-O-glucuronide <=> UDP + H+ + Luteolin 7-O-beta-D-diglucuronide (rxn04642; conditional)
UDPglucuronate + Luteolin 7-O-beta-D-diglucuronide <=> UDP + H+ + Luteolin 7-O-[beta-D-glucuronosyl-(1->2)-beta-D-glucuronide]-4'-O-beta-D- glucuronide (rxn04643; conditional)
UDP-apiose + Cosmetin <=> UDP + Apiin (rxn03120; conditional)
Malonyl-CoA + Apiin <=> CoA + H+ + Malonylapiin (rxn03165; conditional)
S-Adenosyl-L-methionine + Luteolin <=> S-Adenosyl-homocysteine + H+ + Kaempferide (rxn04622; conditional)
UDP-galactose + Luteolin <=> UDP + H+ + Trifolin (rxn04623; conditional)
S-Adenosyl-L-methionine + Myricetin <=> S-Adenosyl-homocysteine + Laricitrin (rxn04630; conditional)
S-Adenosyl-L-methionine + Laricitrin <=> S-Adenosyl-homocysteine + H+ + Syringetin (rxn04631; conditional)
S-Adenosyl-L-methionine + Vitexin 2''-rhamnoside <=> S-Adenosyl-homocysteine + Isoswertisin 2''-rhamnoside (rxn04639; conditional)
UDP-L-rhamnose + Cosmetin <=> UDP + H+ + Rhoifolin (rxn04641; conditional)
H2O + Luteolin 7-O-[beta-D-glucuronosyl-(1->2)-beta-D-glucuronide]-4'-O-beta-D- glucuronide <=> Glucuronate + Luteolin 7-O-beta-D-diglucuronide (rxn11513; conditional)
H2O + Luteolin 7-O-[beta-D-glucuronosyl-(1->2)-beta-D-glucuronide]-4'-O-beta-D- glucuronide => beta-D-Glucuronic acid + Luteolin 7-O-beta-D-diglucuronide (rxn15725; gapfilling)